Equation: D-ribulose 5-phosphate + ATP = D-ribulose 1,5-bisphosphate + ADP + H(+)
Participants:
- D-ribulose 5-phosphate [D-ribulose 5-phosphate(2−)]: CHEBI:58121; formula C5H9O8P, charge -2; SMILES O=C(CO)[C@H](O)[C@H](O)COP(=O)([O-])[O-]
- ATP [ATP(4−)]: CHEBI:30616; formula C10H12N5O13P3, charge -4; SMILES Nc1ncnc2c1ncn2[C@@H]1O[C@H](COP(=O)([O-])OP(=O)([O-])OP(=O)([O-])[O-])[C@@H](O)[C@H]1O
- D-ribulose 1,5-bisphosphate [D-ribulose 1,5-bisphosphate(4−)]: CHEBI:57870; formula C5H8O11P2, charge -4; SMILES O=C(COP(=O)([O-])[O-])[C@H](O)[C@H](O)COP(=O)([O-])[O-]
- ADP [ADP(3−)]: CHEBI:456216; formula C10H12N5O10P2, charge -3; SMILES Nc1ncnc2c1ncn2[C@@H]1O[C@H](COP(=O)([O-])OP(=O)([O-])[O-])[C@@H](O)[C@H]1O
- H(+) [hydron]: CHEBI:15378; formula H, charge 1; SMILES [H+]
Reaction SMILES (left to right): O=C(CO)[C@H](O)[C@H](O)COP(=O)([O-])[O-].NC1=NC=NC2=C1N=CN2[C@@H]1O[C@H](COP(=O)([O-])OP(=O)([O-])OP(=O)([O-])[O-])[C@@H](O)[C@H]1O>>O=C(COP(=O)([O-])[O-])[C@H](O)[C@H](O)COP(=O)([O-])[O-].NC1=NC=NC2=C1N=CN2[C@@H]1O[C@H](COP(=O)([O-])OP(=O)([O-])[O-])[C@@H](O)[C@H]1O.[H+]
Status: approved, chemically balanced.

Enzymes curated in Swiss-Prot (20 proteins, 17 organisms):
- Arabidopsis thaliana (Mouse-ear cress): At1g32060 (P25697)
- Cereibacter sphaeroides (Rhodobacter sphaeroides): prkA (P12033); prkB (P23010)
- Chlamydomonas reinhardtii (Chlamydomonas smithii): PRKA (P19824)
- Cupriavidus necator (strain ATCC 17699 / DSM 428 / KCTC 22496 / NCIMB 10442 / H16 / Stanier 337) (Ralstonia eutropha): cfxP (P19923); cfxP (P19924)
- Escherichia coli (strain K12): prkB (P0AEX5)
- Mesembryanthemum crystallinum (Common ice plant) (Cryophytum crystallinum): (P27774)
- Monoraphidium minutum (Green microalga) (Selenastrum minutum): (P25933); (P25934)
- Nitrobacter vulgaris: cbbP (P37100)
- Pinus pinaster (Maritime pine): (P81664)
- Rhizobium meliloti (strain 1021) (Ensifer meliloti) (Sinorhizobium meliloti): cbbP (P58347)
- Shigella flexneri: prkB (P0AEX6)
- Sinorhizobium medicae (strain WSM419) (Ensifer medicae): cbbP (P56887)
- Spinacia oleracea (Spinach): (P09559)
- Synechocystis sp. (strain ATCC 27184 / PCC 6803 / Kazusa): prk (P37101)
- Triticum aestivum (Wheat): (P26302)
- Vitis sp. (Grape): (P85112; curator inference)
- Xanthobacter flavus: cbbP (P23015)

Literature: PMID:13295232, PMID:13295229

Enzyme classification: EC 2.7.1.19, phosphoribulokinase
Gene Ontology function: GO:0008974 phosphoribulokinase activity
Cross-references: MetaCyc PHOSPHORIBULOKINASE-RXN; KEGG R01523
Rhea entry RHEA:19365.
